dtl (ZFIN:ZDB-GENE-020419-34)
GO-CAM causal activity model. Organism: Danio rerio.

Annotated activities:
- dtl acts causally upstream of or within mitotic G2 DNA damage checkpoint signaling [mutant phenotype: PMID 17085480]